EC 3.4.22.B36: calpain A (BRENDA)
Reaction: broad endopeptidase specificity
Class: Hydrolases > Acting on peptide bonds (peptidases) > Cysteine endopeptidases
Synonyms: calcium-activated neutral proteinase, CalpA, CALPA protein, calpain A, CANP, CAPLA

Protein in Drosophila melanogaster: CalpA (Q11002) [Theopold 1995, Emori 1994, Stapleton 2002, Fontenele 2013, Vieira 2017]; studied in [Jekely 1999, Fontenele 2009]
Natural substrates and products in Drosophila melanogaster: peptide + H2O -> hydrolyzed peptide (calpain is involved in the dynamic changes in the embryonic cytoskeleton, especially actin-related structures, during early embryogenesis prior to cellularization) [Emori 1994]; cactus + H2O -> ? (an IkappaB homologue, Cactus and calpain A physically interact, calpain A generates a C-terminaltruncated Cactus fragment devoid of Toll-responsive sequences, cleavage analysis in vivo, overview) [Fontenele 2013]
Substrates and products in Drosophila melanogaster: casein + H2O -> hydrolyzed casein [Jekely 1999]; the enzyme undergoes N-terminal autolysis in a Ca2+-dependent manner [Jekely 1999]; N-succinyl-L-Leu-L-Tyr-7-amido-4-methylcoumarin + H2O -> N-succinyl-L-Leu-L-Tyr + 7-amino-4-methylcoumarin [Fontenele 2009]; cactus + H2O -> ? (an IkappaB homologue, GFP-tagged substrate, calpain A generates a C-terminaltruncated Cactus fragment devoid of Toll-responsive sequences) [Fontenele 2013]
Metals and ions in Drosophila melanogaster: Ca2+ (activates, half-maximal activation of the full-length enzyme at 2.18 mM and for the truncated enzyme at 3.23 mM) [Jekely 1999]; Mn2+ (slight activation) [Jekely 1999]; Ca2+ (dependent on) [Fontenele 2013]
Activators (+) in Drosophila melanogaster: phosphatidic acid (activates) [Jekely 1999]; phosphatidylinositol (activates) [Jekely 1999]; phosphatidylinositol 4,5-bisphosphate (activates) [Jekely 1999]; phosphatidylinositol 4-monophosphate (activates) [Jekely 1999]
Inhibitors (-) in Drosophila melanogaster: NF-kappa-B inhibitor cactus (negatively regulates calpain A activity. In Drosophila cactus exists as free and NFkappaB-bound forms) [Fontenele 2013]
Function in Drosophila melanogaster: malfunction (calpainA knockdowns increase Cactus levels, shifting the dorsal gradient and dorsal-ventral patterning. Decapentaplegic protein signals increase Cactus levels through calpain A inhibition, thereby interfering with Dorsal gene activation) [Fontenele 2009]; physiological function (calpain A alters the size and position of Dorsal target gene expression domains, Cactus is regulated by calpain A, calpain A is regulated by Decapentaplegic signaling) [Fontenele 2009]; cactus protein levels affect the cellular localization of the enzyme, overview. Wild-type syncytial blastoderm embryo show endogenous calpain A beneath the plasma membrane, while in loss-of-function cact mutants calpain A is diffuse in the cytoplasm. In a gain-of-function cact mutant, calpain A distribution is patchy during interphase and remains so during mitosis. Cactus regulates calpain A activity and localization [Fontenele 2013]; physiological function (calpain A regulates regulate NFkappaB function by different mechanisms, it decreases IkappaB homologue cactus levels in vivo and regulates cactus function in the immune system. The enzyme interacts physically with cactus, recognizing a Cactus pool that is not bound to Dorsal, a fly NFkappaB/Rel homologue. The enzyme targets free cactus, which is incorporated into and modulates Toll-responsive complexes in the embryo and immune system. Effect of calpain A on the embryonic DV axis. Cactus regulates calpain A activity and localization) [Fontenele 2013]; physiological function (a significant percentage of embryos from hypomorphic or knockdown calpain A mothers are lethal and do not complete embryogenesis. Lethality is increased as maternal calpain A function is reduced. Impaired Calpain A function results in loss of mitotic synchrony and ultimately halted embryonic development. Calpain A is required for the metaphase-to-anaphase transition, loss leads to presence of defective microtubules and chromosomal architecture at the mitotic spindle during metaphase and anaphase and perturbed levels of Cyclin B) [Vieira 2017]
Localisation in Drosophila melanogaster: cytoplasm (in blood cell line mbn-2 the enzyme is associated with a granular component in the cytoplasm) [Theopold 1995]; nucleus (at cleavage cycles 8 and 9, when nuclei reach the egg surface, calpain is localized between the nuclei at the surface beneath the precleavage furrows. Calpain condenses specifically at the edge of and between actin caps that underlie the plasma membrane immediately above each nucleus) [Emori 1994]; plasma membrane [Fontenele 2009]; cytosol [Fontenele 2013]
Source tissue in Drosophila melanogaster: blood cell [Theopold 1995]; endocrine gland [Theopold 1995]; mbn-2 cell [Theopold 1995]; midgut [Theopold 1995]; the expression of the protein is more restricted than that of the corresponding transcripts, which are widely distributed in the central nervous system, digestive tract, and other tissues [Theopold 1995]; nervous system [Theopold 1995]; embryo (calpain is first detected near the anterior pole and in posterior region of the embryo just after fertilization. The anterior calpain disappears during the cleavage cycles. On the other hand, the posterior calpain moved to the posterior pole when polar buds are formed, and condenses just below the pole cells. At cleavage cycles 8 and 9, when nuclei reach the egg surface, calpain is localized between the nuclei at the surface beneath the precleavage furrows. Calpain condenses specifically at the edge of and between actin caps that underlie the plasma membrane immediately above each nucleus) [Emori 1994]; embryo [Stapleton 2002, Fontenele 2009, Vieira 2017]; cactus regulates calpain A localization, calpain A redistribution to the cytoplasm requires full-length cactus, overview [Fontenele 2013]; oocyte (expression during early embryogenesis) [Fontenele 2013]; syncytium (CalpA protein is apically enriched in the submembranous cytoplasm of the embryo syncytium) [Fontenele 2013]; blastoderm [Vieira 2017]
Variants in Drosophila melanogaster: the truncated enzyme form lacking the CALPA-specific unique insertion region. Although it lacks the 16-amino acid long putative membrane-anchoring segment, its activation by phospholipids is similar to that of the full-length CALPA protein [Jekely 1999]
Cloning in Drosophila melanogaster: expression of wild-type and truncated enzyme form, lacking the CALPA-specific unique insertion region [Jekely 1999]; cloning and inducible expression of C-terminally V5/His-tagged CalpA in S2 cells [Fontenele 2013]
Names used in Drosophila melanogaster: CalpA [Fontenele 2009, Fontenele 2013]; calpain A [Fontenele 2013]; calpain-A [Vieira 2017]

Protein in Drosophila melanogaster Canton-S: CalpA (Q11002) [Theopold 1995, Emori 1994]
Natural substrates and products in Drosophila melanogaster Canton-S: peptide + H2O -> hydrolyzed peptide (calpain is involved in the dynamic changes in the embryonic cytoskeleton, especially actin-related structures, during early embryogenesis prior to cellularization) [Emori 1994]

Protein in Drosophila melanogaster Berkeley: CalpA (Q11002) [Stapleton 2002]

References:
[Theopold 1995] Theopold, U.; Pinter, M.; Daffre, S.; Tryselius, Y.; Friedrich, P.; Nassel, D.R.; Hultmark, D. CalpA, a Drosophila calpain homolog specifically expressed in a small set of nerve, midgut, and blood cells (1995), Mol. Cell. Biol., 15, 824-834.
[Emori 1994] Emori, Y.; Saigo, K. Calpain localization changes in coordination with actib-related cytoskeletal changes during early embryonic development of Drosophila (1994), J. Biol. Chem., 269, 25137-25142.
[Stapleton 2002] Stapleton, M.; Carlson, J.W.; Brokstein, P.; Yu, C.; et al. A Drosophila full-length cDNA resource (2002), Genome Biol., 3, research0080.1-0080.8.
[Jekely 1999] Jekely, G.; Friedrich, P. Characterization of two recombinant Drosophila calpains. CALPA and a novel homolog, CALPB (1999), J. Biol. Chem., 274, 23893-23900.
[Fontenele 2009] Fontenele, M.; Carneiro, K.; Agrellos, R.; Oliveira, D.; Oliveira-Silva, A.; Vieira, V.; Negreiros, E.; Machado, E.; Araujo H. The Ca2+-dependent protease calpain A regulates cactus/I kappaB levels during Drosophila development in response to maternal Dpp signals (2009), Mech. Dev., 126, 737-751.
[Fontenele 2013] Fontenele, M.; Lim, B.; Oliveira, D.; Buffolo, M.; Perlman, D.H.; Schupbach, T.; Araujo, H. Calpain A modulates Toll responses by limited Cactus/IkappaB proteolysis (2013), Mol. Biol. Cell, 24, 2966-2980.
[Vieira 2017] Vieira, V.; Cardoso, M.; Araujo, H. Calpain A controls mitotic synchrony in the Drosophila blastoderm embryo (2017), Mech. Dev., 144, 141-149 .